TM6SF1 (transmembrane 6 superfamily member 1)
Signalling relations curated in SPIKE. Organism: Homo sapiens.

- Upstream: MIR155 inhibits (-) TM6SF1. activity assay [Skalsky 2007, PMID 17881434]